Purine catabolism: reactions of human microbiome metabolites

Source: MiMeDB, the Microbial Metabolites Database

Reactions (main precursor => main product):
3'-AMP => Adenosine; enzyme: acid phosphatase 2, lysosomal; type: 3'-nucleotidase (amp), lysosomal; found in 1 microbe; source VMH
Adenosine => Inosine; enzyme: adenosine deaminase; type: adenosine deaminase, extracellular; source KEGG; VMH